Organism: Arabidopsis thaliana
Source: PlantRegMap (part 1 of 2)

Targets (993):
- LHY (AT1G01060), Homeodomain-like superfamily protein: ChIP-seq (seedling)
- AT1G01150, Homeodomain-like protein with RING/FYVE/PHD-type zinc finger domain-containing protein: ChIP-seq (seedling)
- CNGC10 (AT1G01340), cyclic nucleotide gated channel 10: ChIP-seq (seedling)
- PIPK11 (AT1G01460), Phosphatidylinositol-4-phosphate 5-kinase, core: ChIP-seq (seedling)
- PLIM2b (AT1G01780), GATA type zinc finger transcription factor family protein: ChIP-seq (seedling)
- FUS5 (AT1G02090), Proteasome component (PCI) domain protein: ChIP-seq (seedling)
- SBI1 (AT1G02100), Leucine carboxyl methyltransferase: ChIP-seq (seedling)
- GPAT2 (AT1G02390), glycerol-3-phosphate acyltransferase 2: ChIP-seq (seedling)
- AT1G02475, Polyketide cyclase/dehydrase and lipid transport superfamily protein: ChIP-seq (seedling)
- SAM1 (AT1G02500), S-adenosylmethionine synthetase 1: ChIP-seq (seedling)
- AT1G03290, ELKS/Rab6-interacting/CAST family protein: ChIP-seq (seedling)
- AT1G03370, C2 calcium/lipid-binding and GRAM domain containing protein: ChIP-seq (seedling)
- ATG18G (AT1G03380), autophagy 18 G-like protein: ChIP-seq (seedling)
- AT1G03400, 2-oxoglutarate (2OG) and Fe(II)-dependent oxygenase superfamily protein: ChIP-seq (seedling)
- 2A6 (AT1G03410), 2-oxoglutarate (2OG) and Fe(II)-dependent oxygenase superfamily protein: ChIP-seq (seedling)
- AT1G04720, tRNA-Met: ChIP-seq (seedling)
- AT1G05070, transmembrane protein, putative (DUF1068): ChIP-seq (seedling)
- AT1G05080, F-box/RNI-like/FBD-like domains-containing protein: ChIP-seq (seedling)
- AT1G05380, Acyl-CoA N-acyltransferase with RING/FYVE/PHD-type zinc finger protein: ChIP-seq (seedling)
- UGT75B2 (AT1G05530), UDP-glucosyl transferase 75B2: ChIP-seq (seedling)
- AT1G05650, Pectin lyase-like superfamily protein: ChIP-seq (seedling)
- AT1G05660, Pectin lyase-like superfamily protein: ChIP-seq (seedling)
- AT1G05785, Got1/Sft2-like vescicle transport protein family: ChIP-seq (seedling)
- ATX2 (AT1G05830), trithorax-like protein 2: ChIP-seq (seedling)
- AT1G05840, Eukaryotic aspartyl protease family protein: ChIP-seq (seedling)
- AT1G06320, uncharacterized protein: ChIP-seq (seedling)
- ACD32.1 (AT1G06460), alpha-crystallin domain 32.1: ChIP-seq (seedling)
- AT1G06550, ATP-dependent caseinolytic (Clp) protease/crotonase family protein: ChIP-seq (seedling)
- PDS1 (AT1G06570), 4-hydroxyphenylpyruvate dioxygenase: ChIP-seq (seedling)
- AT1G06890, nodulin MtN21 /EamA-like transporter family protein: ChIP-seq (seedling)
- MAPKKK13 (AT1G07150), mitogen-activated protein kinase kinase kinase 13: ChIP-seq (seedling)
- UGT71C3 (AT1G07260), UDP-glucosyl transferase 71C3: ChIP-seq (seedling)
- U1.5 (AT1G08115), ncRNA: ChIP-seq (seedling)
- AT1G08120, TP53-regulating kinase-like protein: ChIP-seq (seedling)
- SSL3 (AT1G08470), strictosidine synthase-like 3: ChIP-seq (seedling)
- ALB1 (AT1G08520), ALBINA 1: ChIP-seq (seedling)
- CAX11 (AT1G08960), cation exchanger 11: ChIP-seq (seedling)
- IMPA-4 (AT1G09270), importin alpha isoform 4: ChIP-seq (seedling)
- AT1G09320, agenet domain-containing protein: ChIP-seq (seedling)
- AT1G09421, ncRNA: ChIP-seq (seedling)
- AT1G09660, RNA-binding KH domain-containing protein: ChIP-seq (seedling)
- HYL1 (AT1G09700), dsRNA-binding domain-like superfamily protein: ChIP-seq (seedling)
- AT1G09710, Homeodomain-like superfamily protein: ChIP-seq (seedling)
- AT1G09740, Adenine nucleotide alpha hydrolases-like superfamily protein: ChIP-seq (seedling)
- LRR XI-23 (AT1G09970), Leucine-rich receptor-like protein kinase family protein: ChIP-seq (seedling)
- AT1G10040, alpha/beta-Hydrolases superfamily protein: ChIP-seq (seedling)
- GSTU18 (AT1G10360), glutathione S-transferase TAU 18: ChIP-seq (seedling)
- AT1G10417, RUN/FYVE domain protein: ChIP-seq (seedling)
- AT1G10530, D-ribose-binding periplasmic protein: ChIP-seq (seedling)
- AT1G10865, cytochrome C oxidase assembly factor: ChIP-seq (seedling)
- AT1G11210, cotton fiber protein, putative (DUF761): ChIP-seq (seedling)
- SD1-13 (AT1G11350), S-domain-1 13: ChIP-seq (seedling)
- AT1G11785, uncharacterized protein: ChIP-seq (seedling)
- ADT1 (AT1G11790), arogenate dehydratase 1: ChIP-seq (seedling)
- AT1G12064, uncharacterized protein: ChIP-seq (seedling)
- HPR3 (AT1G12550), D-isomer specific 2-hydroxyacid dehydrogenase family protein: ChIP-seq (seedling)
- RBL6 (AT1G12750), RHOMBOID-like protein 6: ChIP-seq (seedling)
- ST4B (AT1G13420), sulfotransferase 4B: ChIP-seq (seedling)
- AT1G14200, RING/U-box superfamily protein: ChIP-seq (seedling)
- AT1G14205, Ribosomal L18p/L5e family protein: ChIP-seq (seedling)
- AT1G14500, Ankyrin repeat family protein: ChIP-seq (seedling)
- SDS (AT1G14750), Cyclin family protein: ChIP-seq (seedling)
- RDR1 (AT1G14790), RNA-dependent RNA polymerase 1: ChIP-seq (seedling)
- DL1C (AT1G14830), DYNAMIN-like 1C: ChIP-seq (seedling)
- HMGA (AT1G14900), high mobility group A: ChIP-seq (seedling)
- AT1G15180, MATE efflux family protein: ChIP-seq (seedling)
- AT1G15230, uncharacterized protein: ChIP-seq (seedling)
- AT1G15250, Zinc-binding ribosomal protein family protein: ChIP-seq (seedling)
- AT1G15280, CASC3/Barentsz eIF4AIII binding protein: ChIP-seq (seedling)
- AT1G15530, Concanavalin A-like lectin protein kinase family protein: ChIP-seq (seedling)
- AT1G15940, Tudor/PWWP/MBT superfamily protein: ChIP-seq (seedling)
- CCR1 (AT1G15950), cinnamoyl coa reductase 1: ChIP-seq (seedling)
- AT1G15970, DNA glycosylase superfamily protein: ChIP-seq (seedling)
- PnsB1 (AT1G15980), NDH-dependent cyclic electron flow 1: ChIP-seq (seedling)
- AT1G16020, vacuolar fusion protein (DUF1712): ChIP-seq (seedling)
- TLP8 (AT1G16070), tubby like protein 8: ChIP-seq (seedling)
- AT1G16080, nuclear protein: ChIP-seq (seedling)
- GAPCP-2 (AT1G16300), glyceraldehyde-3-phosphate dehydrogenase of plastid 2: ChIP-seq (seedling)
- ATCHX1 (AT1G16380), Cation/hydrogen exchanger family protein: ChIP-seq (seedling)
- VHP2;2 (AT1G16780), Inorganic H pyrophosphatase family protein: ChIP-seq (seedling)
- AT1G17145, RING/U-box superfamily protein: ChIP-seq (seedling)
- AT1G17310, MADS-box transcription factor family protein: ChIP-seq (seedling)
- AT1G17345, SAUR-like auxin-responsive protein family: ChIP-seq (seedling)
- AT1G17850, Rhodanese/Cell cycle control phosphatase superfamily protein: ChIP-seq (seedling)
- AT1G17860, Kunitz family trypsin and protease inhibitor protein: ChIP-seq (seedling)
- EGY3 (AT1G17870), ethylene-dependent gravitropism-deficient and yellow-green-like 3: ChIP-seq (seedling)
- BTF3 (AT1G17880), basic transcription factor 3: ChIP-seq (seedling)
- AT1G18830, Transducin/WD40 repeat-like superfamily protein: ChIP-seq (seedling)
- AT1G18940, Nodulin-like / Major Facilitator Superfamily protein: ChIP-seq (seedling)
- AT1G19310, RING/U-box superfamily protein: ChIP-seq (seedling)
- RRA3 (AT1G19360), Nucleotide-diphospho-sugar transferase family protein: ChIP-seq (seedling)
- AT1G19540, NmrA-like negative transcriptional regulator family protein: ChIP-seq (seedling)
- AT1G19930, Galactose oxidase/kelch repeat superfamily protein: ChIP-seq (seedling)
- AT1G19968, ncRNA: ChIP-seq (seedling)
- AT1G19980, cytomatrix protein-like protein: ChIP-seq (seedling)
- AT1G20225, Thioredoxin superfamily protein: ChIP-seq (seedling)
- AT1G20320, Haloacid dehalogenase-like hydrolase (HAD) superfamily protein: ChIP-seq (seedling)
- AT1G20480, AMP-dependent synthetase and ligase family protein: ChIP-seq (seedling)
- AT1G20490, AMP-dependent synthetase and ligase family protein: ChIP-seq (seedling)
- AT1G20816, outer envelope pore-like protein: ChIP-seq (seedling)
- AT1G20880, RNA-binding (RRM/RBD/RNP motifs) family protein: ChIP-seq (seedling)
- LSM3A (AT1G21190), Small nuclear ribonucleoprotein family protein: ChIP-seq (seedling)
- SWI3C (AT1G21700), SWITCH/sucrose nonfermenting 3C: ChIP-seq (seedling)
- AT1G21738, uncharacterized protein: ChIP-seq (seedling)
- TH1 (AT1G22940), thiamine biosynthesis protein: ChIP-seq (seedling)
- ARF1 (AT1G23490), ADP-ribosylation factor 1: ChIP-seq (seedling)
- ALDH2B7 (AT1G23800), aldehyde dehydrogenase 2B7: ChIP-seq (seedling)
- AT1G24050, RNA-processing, Lsm domain-containing protein: ChIP-seq (seedling)
- LHT2 (AT1G24400), lysine histidine transporter 2: ChIP-seq (seedling)
- SOG1 (AT1G25580), NAC (No Apical Meristem) domain transcriptional regulator superfamily protein: ChIP-seq (seedling)
- AT1G26470, chromatin modification-like protein: ChIP-seq (seedling)
- AT1G26620, T-box transcription factor, putative (DUF863): ChIP-seq (seedling)
- EXPA10 (AT1G26770), expansin A10: ChIP-seq (seedling)
- EX2 (AT1G27510), UvrB/UvrC domain protein (DUF3506): ChIP-seq (seedling)
- AT1G27520, Glycosyl hydrolase family 47 protein: ChIP-seq (seedling)
- ATU2AF35A (AT1G27650), U2 snRNP auxiliary factor small subunit: ChIP-seq (seedling)
- AT1G28160, Integrase-type DNA-binding superfamily protein: ChIP-seq (seedling)
- NSL1 (AT1G28380), MAC/Perforin domain-containing protein: ChIP-seq (seedling)
- AT1G28410, myosin heavy chain-like protein: ChIP-seq (seedling)
- WRKY65 (AT1G29280), WRKY DNA-binding protein 65: ChIP-seq (seedling)
- AT1G29420, SAUR-like auxin-responsive protein family: ChIP-seq (seedling)
- AT1G30090, Galactose oxidase/kelch repeat superfamily protein: ChIP-seq (seedling)
- RFNR2 (AT1G30510), root FNR 2: ChIP-seq (seedling)
- AT1G30580, GTP binding protein: ChIP-seq (seedling)
- AT1G31150, K-box region protein (DUF1985): ChIP-seq (seedling)
- ECS1 (AT1G31580): ChIP-seq (seedling)
- AT1G31950, Terpenoid cyclases/Protein prenyltransferases superfamily protein: ChIP-seq (seedling)
- NHL8 (AT1G32340), NDR1/HIN1-like 8: ChIP-seq (seedling)
- AT1G32520, TLDc domain protein: ChIP-seq (seedling)
- AT1G32780, GroES-like zinc-binding dehydrogenase family protein: ChIP-seq (seedling)
- AT1G33265, Transmembrane proteins 14C: ChIP-seq (seedling)
- STT3B (AT1G34130), staurosporin and temperature sensitive 3-like b: ChIP-seq (seedling)
- AT1G34380, 5'-3' exonuclease family protein: ChIP-seq (seedling)
- AT1G35180, TRAM, LAG1 and CLN8 (TLC) lipid-sensing domain containing protein: ChIP-seq (seedling)
- AT1G35350, EXS (ERD1/XPR1/SYG1) family protein: ChIP-seq (seedling)
- RAB18 (AT1G43890), RAB GTPASE HOMOLOG B18: ChIP-seq (seedling)
- AT1G44125, ncRNA: ChIP-seq (seedling)
- CH1 (AT1G44446), Pheophorbide a oxygenase family protein with Rieske 2Fe-2S domain-containing protein: ChIP-seq (seedling)
- AT1G44820, Peptidase M20/M25/M40 family protein: ChIP-seq (seedling)
- AT1G45015, MD-2-related lipid recognition domain-containing protein: ChIP-seq (seedling)
- AT1G45248, Nucleolar histone methyltransferase-related protein: ChIP-seq (seedling)
- CYCA3;4 (AT1G47230), CYCLIN A3;4: ChIP-seq (seedling)
- AT1G47480, alpha/beta-Hydrolases superfamily protein: ChIP-seq (seedling)
- SEC3A (AT1G47550), exocyst complex component sec3A: ChIP-seq (seedling)
- AT1G47610, Transducin/WD40 repeat-like superfamily protein: ChIP-seq (seedling)
- AT1G48430, Dihydroxyacetone kinase: ChIP-seq (seedling)
- AT1G49010, Duplicated homeodomain-like superfamily protein: ChIP-seq (seedling)
- AT1G49230, RING/U-box superfamily protein: ChIP-seq (seedling)
- AT1G50190, Cysteine/Histidine-rich C1 domain family protein: ChIP-seq (seedling)
- AT1G50750, aminotransferase-like, mobile domain protein: ChIP-seq (seedling)
- AT1G51540, Galactose oxidase/kelch repeat superfamily protein: ChIP-seq (seedling)
- AT1G52180, Aquaporin-like superfamily protein: ChIP-seq (seedling)
- AT1G52220, CURVATURE THYLAKOID protein: ChIP-seq (seedling)
- AT1G52360, Coatomer, beta' subunit: ChIP-seq (seedling)
- AT1G53163, membrane-associated kinase regulator: ChIP-seq (seedling)
- DJ1B (AT1G53280), Class I glutamine amidotransferase-like superfamily protein: ChIP-seq (seedling)
- AT1G53450, epstein-barr nuclear antigen: ChIP-seq (seedling)
- WAG1 (AT1G53700), WAG 1: ChIP-seq (seedling)
- AT1G54230, Winged helix-turn-helix transcription repressor DNA-binding protein: ChIP-seq (seedling)
- AT1G55160, WAS/WASL-interacting family protein: ChIP-seq (seedling)
- AT1G55200, kinase with adenine nucleotide alpha hydrolases-like domain-containing protein: ChIP-seq (seedling)
- AT1G55380, Cysteine/Histidine-rich C1 domain family protein: ChIP-seq (seedling)
- AT1G55750, BSD domain (BTF2-like transcription factors, Synapse-associated proteins and DOS2-like proteins): ChIP-seq (seedling)
- AT1G56040, HEAT/U-box protein: ChIP-seq (seedling)
- AT1G56140, Leucine-rich repeat transmembrane protein kinase: ChIP-seq (seedling)
- EMB1303 (AT1G56200), embryo defective 1303: ChIP-seq (seedling)
- SAR1B (AT1G56330), secretion-associated RAS 1B: ChIP-seq (seedling)
- AT1G56540, Disease resistance protein (TIR-NBS-LRR class) family: ChIP-seq (seedling)
- AT1G58037, Cysteine/Histidine-rich C1 domain family protein: ChIP-seq (seedling)
- AT1G58460, uncharacterized protein: ChIP-seq (seedling)
- ZCF61 (AT1G59560), E3 Ubiquitin ligase family protein: ChIP-seq (seedling)
- E1 ALPHA (AT1G59900), pyruvate dehydrogenase complex E1 alpha subunit: ChIP-seq (seedling)
- AT1G59950, NAD(P)-linked oxidoreductase superfamily protein: ChIP-seq (seedling)
- AT1G59960, NAD(P)-linked oxidoreductase superfamily protein: ChIP-seq (seedling)
- AT1G59970, Matrixin family protein: ChIP-seq (seedling)
- AT1G60160, Potassium transporter family protein: ChIP-seq (seedling)
- ARPC3 (AT1G60430), actin-related protein C3: ChIP-seq (seedling)
- AT1G60720, RNA-directed DNA polymerase (reverse transcriptase)-related family protein: ChIP-seq (seedling)
- AT1G61370, S-locus lectin protein kinase family protein: ChIP-seq (seedling)
- AT1G61750, Receptor-like protein kinase-related family protein: ChIP-seq (seedling)
- AT1G62030, Cysteine/Histidine-rich C1 domain family protein: ChIP-seq (seedling)
- AT1G62085, Mitochondrial transcription termination factor family protein: ChIP-seq (seedling)
- AT1G62880, Cornichon family protein: ChIP-seq (seedling)
- AT1G63290, Aldolase-type TIM barrel family protein: ChIP-seq (seedling)
- AT1G63610, uncharacterized protein: ChIP-seq (seedling)
- AT1G63740, Disease resistance protein (TIR-NBS-LRR class) family: ChIP-seq (seedling)
- IMP4 (AT1G63780), Ribosomal RNA processing Brix domain protein: ChIP-seq (seedling)
- AT1G63855, Putative methyltransferase family protein: ChIP-seq (seedling)
- TOM7-2 (AT1G64220), translocase of outer membrane 7 kDa subunit 2: ChIP-seq (seedling)
- GH9C2 (AT1G64390), glycosyl hydrolase 9C2: ChIP-seq (seedling)
- AT1G64530, Plant regulator RWP-RK family protein: ChIP-seq (seedling)
- BLT (AT1G64690), branchless trichome: ChIP-seq (seedling)
- G-TMT (AT1G64970), gamma-tocopherol methyltransferase: ChIP-seq (seedling)
- GLC (AT1G65450), HXXXD-type acyl-transferase family protein: ChIP-seq (seedling)
- AT1G66070, Translation initiation factor eIF3 subunit: ChIP-seq (seedling)
- AT1G66460, Protein kinase superfamily protein: ChIP-seq (seedling)
- AT1G66830, Leucine-rich repeat protein kinase family protein: ChIP-seq (seedling)
- AT1G67820, Protein phosphatase 2C family protein: ChIP-seq (seedling)
- AT1G68585, uncharacterized protein: ChIP-seq (seedling)
- ELF5A-3 (AT1G69410), eukaryotic elongation factor 5A-3: ChIP-seq (seedling)
- CUL3B (AT1G69670), cullin 3B: ChIP-seq (seedling)
- GSTU11 (AT1G69930), glutathione S-transferase TAU 11: ChIP-seq (seedling)
- ENT1 (AT1G70330), equilibrative nucleotide transporter 1: ChIP-seq (seedling)
- AT1G70590, F-box family protein: ChIP-seq (seedling)
- AT1G70600, Ribosomal protein L18e/L15 superfamily protein: ChIP-seq (seedling)
- ABCB26 (AT1G70610), transporter associated with antigen processing protein 1: ChIP-seq (seedling)
- RSW10 (AT1G71100), Ribose 5-phosphate isomerase, type A protein: ChIP-seq (seedling)
- AT1G72120, Major facilitator superfamily protein: ChIP-seq (seedling)
- ERO1 (AT1G72280), endoplasmic reticulum oxidoreductins 1: ChIP-seq (seedling)
- iqd8 (AT1G72670), IQ-domain 8: ChIP-seq (seedling)
- LPA3 (AT1G73060), Low PSII Accumulation 3: ChIP-seq (seedling)
- AT1G73380, uncharacterized protein: ChIP-seq (seedling)
- AT1G73440, calmodulin-like protein: ChIP-seq (seedling)
- AT1G73530, RNA-binding (RRM/RBD/RNP motifs) family protein: ChIP-seq (seedling)
- AT1G73570, HCP-like superfamily protein: ChIP-seq (seedling)
- AT1G73602: ChIP-seq (seedling)
- AT1G73885, AT-rich interactive domain protein: ChIP-seq (seedling)
- AT1G73980, Phosphoribulokinase / Uridine kinase family: ChIP-seq (seedling)
- SPPA (AT1G73990), signal peptide peptidase: ChIP-seq (seedling)
- AT1G74130, Rhomboid-related intramembrane serine protease family protein: ChIP-seq (seedling)
- AT1G74320, Protein kinase superfamily protein: ChIP-seq (seedling)
- AT1G74470, Pyridine nucleotide-disulfide oxidoreductase family protein: ChIP-seq (seedling)
- AT1G74490, Protein kinase superfamily protein: ChIP-seq (seedling)
- NRP1 (AT1G74560), NAP1-related protein 1: ChIP-seq (seedling)
- JAC1 (AT1G75100), J-domain protein required for chloroplast accumulation response 1: ChIP-seq (seedling)
- AT1G75510, Transcription initiation factor IIF, beta subunit: ChIP-seq (seedling)
- SKP1 (AT1G75950), S phase kinase-associated protein 1: ChIP-seq (seedling)
- EMB1793 (AT1G76060), LYR family of Fe/S cluster biogenesis protein: ChIP-seq (seedling)
- ECH2 (AT1G76150), enoyl-CoA hydratase 2: ChIP-seq (seedling)
- AT1G76210, DUF241 domain protein, putative (DUF241): ChIP-seq (seedling)
- AT1G76700, DNAJ heat shock N-terminal domain-containing protein: ChIP-seq (seedling)
- AT1G77030, putative DEAD-box ATP-dependent RNA helicase 29: ChIP-seq (seedling)
- AAP3 (AT1G77380), amino acid permease 3: ChIP-seq (seedling)
- AT1G77910, uncharacterized protein: ChIP-seq (seedling)
- TPPB (AT1G78090), trehalose-6-phosphate phosphatase: ChIP-seq (seedling)
- TPR12 (AT1G78120), Tetratricopeptide repeat (TPR)-like superfamily protein: ChIP-seq (seedling)
- AT1G78310, VQ motif-containing protein: ChIP-seq (seedling)
- AT1G78895, Reticulon family protein: ChIP-seq (seedling)
- AT1G78910, Pseudouridine synthase family protein: ChIP-seq (seedling)
- EMB2753 (AT1G80410), tetratricopeptide repeat (TPR)-containing protein: ChIP-seq (seedling)
- AT1G80550, Pentatricopeptide repeat (PPR) superfamily protein: ChIP-seq (seedling)
- PDE318 (AT1G80770), P-loop containing nucleoside triphosphate hydrolases superfamily protein: ChIP-seq (seedling)
- AT2G01410, NHL domain-containing protein: ChIP-seq (seedling)
- AT2G01610, Plant invertase/pectin methylesterase inhibitor superfamily protein: ChIP-seq (seedling)
- AT2G01755, uncharacterized protein: ChIP-seq (seedling)
- AT2G02160, CCCH-type zinc finger family protein: ChIP-seq (seedling)
- TOM3 (AT2G02180), tobamovirus multiplication protein 3: ChIP-seq (seedling)
- AL6 (AT2G02470), alfin-like 6: ChIP-seq (seedling)
- MED8 (AT2G03070), mediator subunit 8: ChIP-seq (seedling)
- AT2G03370, O-linked-mannose beta-1,4-N-acetylglucosaminyltransferase-like protein: ChIP-seq (seedling)
- AT2G03750, P-loop containing nucleoside triphosphate hydrolases superfamily protein: ChIP-seq (seedling)
- AT2G04230, FBD, F-box and Leucine Rich Repeat domains containing protein: ChIP-seq (seedling)
- AT2G04235, uncharacterized protein: ChIP-seq (seedling)
- EMB2761 (AT2G04842), threonyl-tRNA synthetase, putative / threonine-tRNA ligase: ChIP-seq (seedling)
- ZAP1 (AT2G04880), zinc-dependent activator protein-1: ChIP-seq (seedling)
- PLA2-ALPHA (AT2G06925), Phospholipase A2 family protein: ChIP-seq (seedling)
- AT2G10940, Bifunctional inhibitor/lipid-transfer protein/seed storage 2S albumin superfamily protein: ChIP-seq (seedling)
- CRCK3 (AT2G11520), calmodulin-binding receptor-like cytoplasmic kinase 3: ChIP-seq (seedling)
- AT2G15760, calmodulin-binding protein (DUF1645): ChIP-seq (seedling)
- SQN (AT2G15790), peptidyl-prolyl cis-trans isomerase / cyclophilin-40 (CYP40) / rotamase: ChIP-seq (seedling)
- AT2G16365, F-box family protein: ChIP-seq (seedling)
- AT2G17080, hypothetical protein (DUF241): ChIP-seq (seedling)
- EXL5 (AT2G17230), EXORDIUM like 5: ChIP-seq (seedling)
- AT2G17280, Phosphoglycerate mutase family protein: ChIP-seq (seedling)
- AT2G17630, Pyridoxal phosphate (PLP)-dependent transferases superfamily protein: ChIP-seq (seedling)
- ATSERAT3;1 (AT2G17640), Trimeric LpxA-like enzymes superfamily protein: ChIP-seq (seedling)
- MSRA5 (AT2G18030), Peptide methionine sulfoxide reductase family protein: ChIP-seq (seedling)
- AT2G18210, uncharacterized protein: ChIP-seq (seedling)
- AT2G18770, P-loop containing nucleoside triphosphate hydrolases superfamily protein: ChIP-seq (seedling)
- AT2G18860, Syntaxin/t-SNARE family protein: ChIP-seq (seedling)
- AT2G18876, Afadin/alpha-actinin-binding protein: ChIP-seq (seedling)
- AT2G18900, Transducin/WD40 repeat-like superfamily protein: ChIP-seq (seedling)
- AT2G18910, hydroxyproline-rich glycoprotein family protein: ChIP-seq (seedling)
- RECA2 (AT2G19490), recA DNA recombination family protein: ChIP-seq (seedling)
- RPT2b (AT2G20140), AAA-type ATPase family protein: ChIP-seq (seedling)
- AT2G20142, Toll-Interleukin-Resistance (TIR) domain family protein: ChIP-seq (seedling)
- AT2G20562, taximin: ChIP-seq (seedling)
- AT2G20835, uncharacterized protein: ChIP-seq (seedling)
- TIM (AT2G21170), triosephosphate isomerase: ChIP-seq (seedling)
- AT2G21195, uncharacterized protein: ChIP-seq (seedling)
- AT2G21640, marker for oxidative stress response protein: ChIP-seq (seedling)
- AT2G22530, Alkaline-phosphatase-like family protein: ChIP-seq (seedling)
- AT2G22930, UDP-Glycosyltransferase superfamily protein: ChIP-seq (seedling)
- ATRER1C1 (AT2G23310), Rer1 family protein: ChIP-seq (seedling)
- MES7 (AT2G23560), methyl esterase 7: ChIP-seq (seedling)
- AT2G24395, chaperone protein dnaJ-like protein: ChIP-seq (seedling)
- WRKY17 (AT2G24570), WRKY DNA-binding protein 17: ChIP-seq (seedling)
- AT2G24800, Peroxidase superfamily protein: ChIP-seq (seedling)
- TAT3 (AT2G24850), tyrosine aminotransferase 3: ChIP-seq (seedling)
- MYB100 (AT2G25230), myb domain protein 100: ChIP-seq (seedling)
- AT2G25270, uncharacterized protein: ChIP-seq (seedling)
- AT2G26355, ncRNA: ChIP-seq (seedling)
- PID2 (AT2G26700), AGC (cAMP-dependent, cGMP-dependent and protein kinase C) kinase family protein: ChIP-seq (seedling)
- FUS12 (AT2G26990), proteasome family protein: ChIP-seq (seedling)
- CYP705A8 (AT2G27000), cytochrome P450, family 705, subfamily A, polypeptide 8: ChIP-seq (seedling)
- AT2G27310, F-box family protein: ChIP-seq (seedling)
- AT2G27460, sec23/sec24 transport family protein: ChIP-seq (seedling)
- PD1 (AT2G27820), prephenate dehydratase 1: ChIP-seq (seedling)
- AT2G28460, Cysteine/Histidine-rich C1 domain family protein: ChIP-seq (seedling)
- LBD11 (AT2G28500), LOB domain-containing protein 11: ChIP-seq (seedling)
- CXIP4 (AT2G28910), CAX interacting protein 4: ChIP-seq (seedling)
- AT2G29670, Tetratricopeptide repeat (TPR)-like superfamily protein: ChIP-seq (seedling)
- AT2G29710, UDP-Glycosyltransferase superfamily protein: ChIP-seq (seedling)
- AT2G30150, UDP-Glycosyltransferase superfamily protein: ChIP-seq (seedling)
- WRKY25 (AT2G30250), WRKY DNA-binding protein 25: ChIP-seq (seedling)
- U2B'' (AT2G30260), U2 small nuclear ribonucleoprotein B: ChIP-seq (seedling)
- LGT5 (AT2G30575), los glycosyltransferase 5: ChIP-seq (seedling)
- LSH3 (AT2G31160), LIGHT-DEPENDENT SHORT HYPOCOTYLS-like protein (DUF640): ChIP-seq (seedling)
- PARP1 (AT2G31320), poly(ADP-ribose) polymerase 2: ChIP-seq (seedling)
- GUN1 (AT2G31400), s uncoupled 1: ChIP-seq (seedling)
- AT2G31540, GDSL-like Lipase/Acylhydrolase superfamily protein: ChIP-seq (seedling)
- AT2G32200, cysteine-rich/transmembrane domain A-like protein: ChIP-seq (seedling)
- EMB2795 (AT2G32590), condensin complex subunit: ChIP-seq (seedling)
- AT2G32840, proline-rich family protein: ChIP-seq (seedling)
- YUC7 (AT2G33230), YUCCA 7: ChIP-seq (seedling)
- AT2G33350, CCT motif family protein: ChIP-seq (seedling)
- ETT (AT2G33860), Transcriptional factor B3 family protein / auxin-responsive factor AUX/IAA-like protein: ChIP-seq (seedling)
- AT2G34020, Calcium-binding EF-hand family protein: ChIP-seq (seedling)
- AT2G34185, uncharacterized protein: ChIP-seq (seedling)
- AT2G34186, uncharacterized protein: ChIP-seq (seedling)
- AT2G34355, Major facilitator superfamily protein: ChIP-seq (seedling)
- AT2G34620, Mitochondrial transcription termination factor family protein: ChIP-seq (seedling)
- CAT5 (AT2G34960), cationic amino acid transporter 5: ChIP-seq (seedling)
- AT2G34970, Trimeric LpxA-like enzyme: ChIP-seq (seedling)
- AT2G35040, AICARFT/IMPCHase bienzyme family protein: ChIP-seq (seedling)
- AT2G35050, kinase superfamily with octicosapeptide/Phox/Bem1p domain-containing protein: ChIP-seq (seedling)
- AT2G35120, Single hybrid motif superfamily protein: ChIP-seq (seedling)
- AT2G35140, DCD (Development and Cell Death) domain protein: ChIP-seq (seedling)
- bZIP16 (AT2G35530), basic region/leucine zipper transcription factor 16: ChIP-seq (seedling)
- AT2G35540, DNAJ heat shock N-terminal domain-containing protein: ChIP-seq (seedling)
- AT2G35585, cystic fibrosis transmembrane conductance regulator: ChIP-seq (seedling)
- AT2G35640, Homeodomain-like superfamily protein: ChIP-seq (seedling)
- AT2G36220, uncharacterized protein: ChIP-seq (seedling)
- AT2G36350, Protein kinase superfamily protein: ChIP-seq (seedling)
- AT2G36500, CBS / octicosapeptide/Phox/Bemp1 (PB1) domains-containing protein: ChIP-seq (seedling)
- AT2G36520, tRNA-Leu: ChIP-seq (seedling)
- MAT3 (AT2G36880), methionine adenosyltransferase 3: ChIP-seq (seedling)
- RAX2 (AT2G36890), Duplicated homeodomain-like superfamily protein: ChIP-seq (seedling)
- AT2G36980, Tetratricopeptide repeat (TPR)-like superfamily protein: ChIP-seq (seedling)
- ORC2 (AT2G37560), origin recognition complex second largest subunit 2: ChIP-seq (seedling)
- AT2G37670, Transducin/WD40 repeat-like superfamily protein: ChIP-seq (seedling)
- AT2G37820, Cysteine/Histidine-rich C1 domain family protein: ChIP-seq (seedling)
- AT2G38025, Cysteine proteinases superfamily protein: ChIP-seq (seedling)
- CAC3 (AT2G38040), acetyl Co-enzyme a carboxylase carboxyltransferase alpha subunit: ChIP-seq (seedling)
- AT2G38480, Uncharacterized protein family (UPF0497): ChIP-seq (seedling)
- GAUT7 (AT2G38650), galacturonosyltransferase 7: ChIP-seq (seedling)
- MLO12 (AT2G39200), Seven transmembrane MLO family protein: ChIP-seq (seedling)
- AT2G39280, Ypt/Rab-GAP domain of gyp1p superfamily protein: ChIP-seq (seedling)
- PGP1 (AT2G39290), phosphatidylglycerolphosphate synthase 1: ChIP-seq (seedling)
- AT2G39580, zinc finger C3H1 domain protein: ChIP-seq (seedling)
- AT2G40070, flocculation FLO11-like protein: ChIP-seq (seedling)
- AT2G40660, Nucleic acid-binding, OB-fold-like protein: ChIP-seq (seedling)
- MIR319c (AT2G40805), ncRNA: ChIP-seq (seedling)
- AT2G41150, plant/protein: ChIP-seq (seedling)
- AUG1 (AT2G41350), HAUS augmin-like complex subunit: ChIP-seq (seedling)
- AT2G41600, Mitochondrial glycoprotein family protein: ChIP-seq (seedling)
- AT2G42060, Cysteine/Histidine-rich C1 domain family protein: ChIP-seq (seedling)
- AT2G42110, uncharacterized protein: ChIP-seq (seedling)
- BRIZ1 (AT2G42160), zinc finger (ubiquitin-hydrolase) domain-containing protein: ChIP-seq (seedling)
- AT2G42220, Rhodanese/Cell cycle control phosphatase superfamily protein: ChIP-seq (seedling)
- AT2G42310, ESSS subunit of NADH:ubiquinone oxidoreductase (complex I) protein: ChIP-seq (seedling)
- AT2G42490, Copper amine oxidase family protein: ChIP-seq (seedling)
- AT2G42720, FBD, F-box, Skp2-like and Leucine Rich Repeat domains containing protein: ChIP-seq (seedling)
- AT2G42750, DNAJ heat shock N-terminal domain-containing protein: ChIP-seq (seedling)
- AT2G43240, Nucleotide-sugar transporter family protein: ChIP-seq (seedling)
- AT2G43460, Ribosomal L38e protein family: ChIP-seq (seedling)
- AT2G43490, Ypt/Rab-GAP domain of gyp1p superfamily protein: ChIP-seq (seedling)
- TI1 (AT2G43510), trypsin inhibitor protein 1: ChIP-seq (seedling)
- UGT74F2 (AT2G43820), UDP-glucosyltransferase 74F2: ChIP-seq (seedling)
- AT2G44510, CDK inhibitor P21 binding protein: ChIP-seq (seedling)
- GH9B12 (AT2G44570), glycosyl hydrolase 9B12: ChIP-seq (seedling)
- AT2G44600, uncharacterized protein: ChIP-seq (seedling)
- AT2G45030, Translation elongation factor EFG/EF2 protein: ChIP-seq (seedling)
- PVA12 (AT2G45140), plant VAP homolog 12: ChIP-seq (seedling)
- BAM7 (AT2G45880), beta-amylase 7: ChIP-seq (seedling)
- AT2G45910, U-box domain-containing protein kinase family protein: ChIP-seq (seedling)
- AT2G46160, RING/U-box superfamily protein: ChIP-seq (seedling)
- AT2G46290, Transducin/WD40 repeat-like superfamily protein: ChIP-seq (seedling)
- AT2G46300, Late embryogenesis abundant (LEA) hydroxyproline-rich glycoprotein family: ChIP-seq (seedling)
- AT2G46380, extra-large G-like protein, putative (DUF3133): ChIP-seq (seedling)
- IAA20 (AT2G46990), indole-3-acetic acid inducible 20: ChIP-seq (seedling)
- DUF6 (AT2G47230), agenet domain protein (DOMAIN OF UNKNOWN FUNCTION 724 6): ChIP-seq (seedling)
- AT2G47350, HIT zinc finger and PAPA-1-like domain-containing protein: ChIP-seq (seedling)
- UNE5 (AT2G47470), thioredoxin family protein: ChIP-seq (seedling)
- AT2G47680, zinc finger (CCCH type) helicase family protein: ChIP-seq (seedling)
- ALG3 (AT2G47760), asparagine-linked glycosylation 3: ChIP-seq (seedling)
- AT2G47780, Rubber elongation factor protein (REF): ChIP-seq (seedling)
- Tic20-II (AT2G47840), putative conserved protein ycf60: ChIP-seq (seedling)
- GPX4 (AT2G48150), glutathione peroxidase 4: ChIP-seq (seedling)
- CFM2 (AT3G01370), CRM family member 2: ChIP-seq (seedling)
- AT3G01380, sulfatase and phosphatidylinositolglycan class N domain-containing protein: ChIP-seq (seedling)
- AT3G01580, Tetratricopeptide repeat (TPR)-like superfamily protein: ChIP-seq (seedling)
- AT3G01590, Galactose mutarotase-like superfamily protein: ChIP-seq (seedling)
- GLCAK (AT3G01640), glucuronokinase G: ChIP-seq (seedling)
- AT3G01820, P-loop containing nucleoside triphosphate hydrolases superfamily protein: ChIP-seq (seedling)
- PTF1 (AT3G02150), plastid transcription factor 1: ChIP-seq (seedling)
- AT3G02160, Bromodomain transcription factor: ChIP-seq (seedling)
- AT3G02340, RING/U-box superfamily protein: ChIP-seq (seedling)
- AT3G02400, SMAD/FHA domain-containing protein: ChIP-seq (seedling)
- AT3G02820, zinc knuckle (CCHC-type) family protein: ChIP-seq (seedling)
- ZFN1 (AT3G02830), zinc finger protein 1: ChIP-seq (seedling)
- VTC4 (AT3G02870), Inositol monophosphatase family protein: ChIP-seq (seedling)
- AT3G03130, lisH domain-like protein: ChIP-seq (seedling)
- AT3G03270, Adenine nucleotide alpha hydrolases-like superfamily protein: ChIP-seq (seedling)
- AT3G03456: ChIP-seq (seedling)
- AT3G03560, uncharacterized protein: ChIP-seq (seedling)
- AT3G03570, signal transducer, putative (DUF3550/UPF0682): ChIP-seq (seedling)
- APRL5 (AT3G03860), APR-like 5: ChIP-seq (seedling)
- SEC (AT3G04240), Tetratricopeptide repeat (TPR)-like superfamily protein: ChIP-seq (seedling)
- AT3G04640, glycine-rich protein: ChIP-seq (seedling)
- AT3G04650, FAD/NAD(P)-binding oxidoreductase family protein: ChIP-seq (seedling)
- ACP1 (AT3G05020), acyl carrier protein 1: ChIP-seq (seedling)
- AT3G05180, GDSL-like Lipase/Acylhydrolase superfamily protein: ChIP-seq (seedling)
- AT3G05410, Photosystem II reaction center PsbP family protein: ChIP-seq (seedling)
- AT3G05430, Tudor/PWWP/MBT superfamily protein: ChIP-seq (seedling)
- CPA (AT3G05520), Subunits of heterodimeric actin filament capping protein Capz superfamily: ChIP-seq (seedling)
- AT3G05990, Leucine-rich repeat (LRR) family protein: ChIP-seq (seedling)
- AT3G06280, F-box associated ubiquitination effector family protein: ChIP-seq (seedling)
- AT3G06435, uncharacterized protein: ChIP-seq (seedling)
- AT3G06660, PAPA-1-like family protein / zinc finger (HIT type) family protein: ChIP-seq (seedling)
- AT3G06880, Transducin/WD40 repeat-like superfamily protein: ChIP-seq (seedling)
- AT3G07140, GPI transamidase component Gpi16 subunit family protein: ChIP-seq (seedling)
- AT3G07190, B-cell receptor-associated protein 31-like protein: ChIP-seq (seedling)
- p24beta2 (AT3G07680), emp24/gp25L/p24 family/GOLD family protein: ChIP-seq (seedling)
- AT3G07950, rhomboid protein-like protein: ChIP-seq (seedling)
- AT3G08840, D-alanine-D-alanine ligase family: ChIP-seq (seedling)
- AT3G08870, Concanavalin A-like lectin protein kinase family protein: ChIP-seq (seedling)
- AT3G08930, LMBR1-like membrane protein: ChIP-seq (seedling)
- AT3G08990, Yippee family putative zinc-binding protein: ChIP-seq (seedling)
- AT3G09060, Pentatricopeptide repeat (PPR) superfamily protein: ChIP-seq (seedling)
- DEX1 (AT3G09090), defective in exine formation protein (DEX1): ChIP-seq (seedling)
- AT3G09320, DHHC-type zinc finger family protein: ChIP-seq (seedling)
- AT3G09430, peptide transporter family protein: ChIP-seq (seedling)
- LBD21 (AT3G11090), LOB domain-containing protein 21: ChIP-seq (seedling)
- AT3G11640, uncharacterized protein: ChIP-seq (seedling)
- NHL2 (AT3G11650), NDR1/HIN1-like 2: ChIP-seq (seedling)
- DGD1 (AT3G11670), UDP-Glycosyltransferase superfamily protein: ChIP-seq (seedling)
- HST (AT3G11945), homogentisate prenyltransferase: ChIP-seq (seedling)
- ACT11 (AT3G12110), actin-11: ChIP-seq (seedling)
- FLR1 (AT3G12145), Leucine-rich repeat (LRR) family protein: ChIP-seq (seedling)
- TGA6 (AT3G12250), TGACG motif-binding factor 6: ChIP-seq (seedling)
- ALIS1 (AT3G12740), ALA-interacting subunit 1: ChIP-seq (seedling)
- AT3G12870, uncharacterized protein: ChIP-seq (seedling)
- AT3G12880, Plant invertase/pectin methylesterase inhibitor superfamily protein: ChIP-seq (seedling)
- AT3G12950, Trypsin family protein: ChIP-seq (seedling)
- AT3G13175, uncharacterized protein: ChIP-seq (seedling)
- AT3G13225, WW domain-containing protein: ChIP-seq (seedling)
- AT3G13480, nuclear polyadenylated RNA-binding protein: ChIP-seq (seedling)
- FUS9 (AT3G13550), Ubiquitin-conjugating enzyme family protein: ChIP-seq (seedling)
- AT3G14160, 2-oxoglutarate-dependent dioxygenase family protein: ChIP-seq (seedling)
- AT3G14380, Uncharacterized protein family (UPF0497): ChIP-seq (seedling)
- AT3G14395, uncharacterized protein: ChIP-seq (seedling)
- AT3G14540, Terpenoid cyclases/Protein prenyltransferases superfamily protein: ChIP-seq (seedling)
- CYP72A15 (AT3G14690), cytochrome P450, family 72, subfamily A, polypeptide 15: ChIP-seq (seedling)
- AT3G14920, Peptide-N4-(N-acetyl-beta-glucosaminyl)asparagine amidase A protein: ChIP-seq (seedling)
- AT3G15010, RNA-binding (RRM/RBD/RNP motifs) family protein: ChIP-seq (seedling)
- SDE5 (AT3G15390), silencing defective 5: ChIP-seq (seedling)
- AT3G15550, trichohyalin: ChIP-seq (seedling)
- AT3G15640, Rubredoxin-like superfamily protein: ChIP-seq (seedling)
- MBD11 (AT3G15790), methyl-CPG-binding domain 11: ChIP-seq (seedling)
- PIFI (AT3G15840), post-illumination chlorophyll fluorescence increase: ChIP-seq (seedling)
- FAD5 (AT3G15850), fatty acid desaturase 5: ChIP-seq (seedling)
- AT3G16990, heme oxygenase-like, multi-helical: ChIP-seq (seedling)
- UBC32 (AT3G17000), ubiquitin-conjugating enzyme 32: ChIP-seq (seedling)
- UPL6 (AT3G17205), ubiquitin protein ligase 6: ChIP-seq (seedling)
- AT3G17410, Protein kinase superfamily protein: ChIP-seq (seedling)
- AT3G17740, uncharacterized protein: ChIP-seq (seedling)
- AT3G17850, Protein kinase superfamily protein: ChIP-seq (seedling)
- AT3G18860, transducin family protein / WD-40 repeat family protein: ChIP-seq (seedling)
- AT3G19300, Protein kinase superfamily protein: ChIP-seq (seedling)
- AT3G19390, Granulin repeat cysteine protease family protein: ChIP-seq (seedling)
- AT3G19540, glutamyl-tRNA (Gln) amidotransferase subunit A (DUF620): ChIP-seq (seedling)
- CYP705A19 (AT3G20100), cytochrome P450, family 705, subfamily A, polypeptide 19: ChIP-seq (seedling)
- AT3G20280, RING/FYVE/PHD zinc finger superfamily protein: ChIP-seq (seedling)
- AT3G20395, RING/U-box superfamily protein: ChIP-seq (seedling)
- GRP5 (AT3G20470), glycine-rich protein 5: ChIP-seq (seedling)
- PAP18 (AT3G20500), purple acid phosphatase 18: ChIP-seq (seedling)
- AT3G21351, uncharacterized protein: ChIP-seq (seedling)
- ALY3 (AT3G21430), DNA binding protein: ChIP-seq (seedling)
- UGT84A2 (AT3G21560), UDP-Glycosyltransferase superfamily protein: ChIP-seq (seedling)
- APO4 (AT3G21740), APO RNA-binding protein (DUF794): ChIP-seq (seedling)
- AT3G22260, Cysteine proteinases superfamily protein: ChIP-seq (seedling)
- SOL1 (AT3G22760), Tesmin/TSO1-like CXC domain-containing protein: ChIP-seq (seedling)
- NET1A (AT3G22790), Kinase interacting (KIP1-like) family protein: ChIP-seq (seedling)
- CML11 (AT3G22930), calmodulin-like 11: ChIP-seq (seedling)
- PKP-ALPHA (AT3G22960), Pyruvate kinase family protein: ChIP-seq (seedling)
- ALF5 (AT3G23560), MATE efflux family protein: ChIP-seq (seedling)
- AT3G23570, alpha/beta-Hydrolases superfamily protein: ChIP-seq (seedling)
- RNR2A (AT3G23580), ribonucleotide reductase 2A: ChIP-seq (seedling)
- AT3G24670, Pectin lyase-like superfamily protein: ChIP-seq (seedling)
- AT3G25410, Sodium Bile acid symporter family: ChIP-seq (seedling)
- RGS1 (AT3G26090), REGULATOR OF G-PROTEIN SIGNALING 1: ChIP-seq (seedling)
- CYP71B23 (AT3G26210), cytochrome P450, family 71, subfamily B, polypeptide 23: ChIP-seq (seedling)
- AT3G26580, Tetratricopeptide repeat (TPR)-like superfamily protein: ChIP-seq (seedling)
- ARP2 (AT3G27000), actin related protein 2: ChIP-seq (seedling)

Regulon: HB5 regulon
Regulator gene: AT5G65310, homeobox protein 5
